A KEGG ortholog group

[Functional classification]
* KEGG Orthology (KO) > Not Included in Pathway or Brite > Unclassified: metabolism > Energy metabolism

Name of this ortholog: H+/Na+-translocating ferredoxin:NAD+ oxidoreductase subunit A
KEGG ortholog K03617
Symbol: rnfA

[Genes in model organisms]
* Escherichia coli K-12 MG1655: rsxA
* Pseudomonas aeruginosa PAO1: PA3489

[Cross-references]
* COG: COG2209
* TC: 3.D.6.1

[References]
* Biegel E et al. Genetic, immunological and biochemical evidence for a Rnf complex in the acetogen Acetobacterium woodii. Environ Microbiol 11:1438-43 (2009) doi:10.1111/j.1462-2920.2009.01871.x
